IDP2 (SGD:S000004164)
GO-CAM causal activity model. Organism: Saccharomyces cerevisiae S288C.

Annotated activities:
- IDP2 has isocitrate dehydrogenase (NADP+) activity [PMID 15574419]
- IDP2 acts in isocitrate metabolic process [PMID 15574419]
Other statements:
- IDP2 (located in cytosol) [PMID 19854152]